Published model iMA945: Butanoate metabolism
Organism: an organism that the file does not name
1 reaction.
The model file names no subsystems; reactions are grouped by the subsystem or pathway that their identifiers have in BiGG, VMH, KEGG or MetaCyc, so a group may be only a fragment of its pathway.

reaction | equation | compartment | EC | gene rule | PMID
HCO3E: HCO3 equilibration reaction | co2 + h2o ⇌ h + hco3 | cytoplasm | 4.2.1.1 | - | -